A compound

[Properties]
Formula: C10H12Br2Cl2O2
Exact mass: 391.8581
Mol weight: 394.91

This compound is Costatone.
KEGG compound C17104

[Cross-references]
CAS: 63023-59-6
PubChem: 96023577
ChEBI: 80930
KNApSAcK: C00010402
J-GLOBAL: J18.048C
